LPS lipid A biosynthesis in Streptococcus pyogenes serotype M4 (strain MGAS10750)

Class: Bacterial outer membrane biogenesis

Member: Bifunctional protein GlmU, gene glmU (MGAS10750_Spy0364), UniProt Q1J847, EC 2.7.7.23, 2.3.1.157
  alpha-D-glucosamine 1-phosphate + acetyl-CoA = N-acetyl-alpha-D-glucosamine 1-phosphate + CoA + H(+) [RHEA:13725]
  N-acetyl-alpha-D-glucosamine 1-phosphate + UTP + H(+) = UDP-N-acetyl-alpha-D-glucosamine + diphosphate [RHEA:13509]
  Cofactors: Mg(2+)
  Location: Cytoplasm
  Evidence for the pathway: by sequence model
